MNXR120418: reaction in the MetaNetX namespace

Reaction: stipitaldehydate (MNXM165163) + H(+) (MNXM1) + O2 (MNXM735438) + NADPH (MNXM738702) = stipitatonate (MNXM4109) + NADP(+) (MNXM5) + 2 H2O (WATER)
Mass and charge balanced.
EC numbers: 1.14.13

The same reaction in each source database:
- MetaCyc RXN-16831: stipitaldehydate + dioxygen + NADPH + H+ => stipitatonate + NADP+ + 2 H2O
- ModelSEED rxn42936: NADPH + O2 + H+ + stipitaldehydate = 2 H2O + NADP + Stipitatonate
